Regulon: CsoR regulon
Organism: Bifidobacterium adolescentis ATCC 15703
Source: RegPrecise 3
Regulator type: Transcription factor
Size: 2 genes in 2 operons
Method: comparative genomics reconstruction; positions are relative to the first gene's start codon
Biological process: Copper homeostasis
Effector: Copper ion, (Cu+)
Regulator family: CsoR
Regulator locus tag: BAD_1302
Regulog: CsoR - Bifidobacteriaceae

Regulated operons:
- csoR. Site: ATACCCCTATAGGGTAT at -82 (score 6.2). Genes: csoR (BAD_1302): Copper resistance transcriptional regulator CsoR, CsoR family.
- copA. Site: ATACCCTATAGGGGTAT at -23 (score 6.2). Genes: copA (BAD_1301): Copper-translocating P-type ATPase (EC 3.6.3.4).
